Text mining of the figure suggests these Homo sapiens genes: SMAD7, CTNNB1, SIRT1, GSK3B, KEAP1, GPX4, NOTCH1, CA1, SMAD2, SMAD3, NUMB, ILK, GSDMD, NLRP3, TLR4, TNF, FAS, BAX, ST2, IL33, MMP1
Text mining of the figure suggests these Mus musculus genes: am, Smad7, Ctnnb1, Sirt1, Gsk3b, Keap1, 106821731, Gpx4, Notch1, Smad2, Smad3, Numb, Ilk, Gsdmd, Nlrp3, Tlr4, Tnf, Fasl, Fas, Bax, Il33

Caption: Astragalus exerts antifibrosis effects by inhibiting EMT, ROS, TGF-β1/Smads, apoptosis, and inflammation pathways. ASIV is the main antifibrotic component of Astragalus. ASIV downregulates mir-21/Wnt/β-catenin/EMT pathway (), TGF-β1/PI3K/AKT/Foxo3a/EMT pathway (), and sirt1 AS/EMT pathway (). ASIV also regulates mir-135a/TGF-β/Smads pathway (). ASIV reduces oxidative stress by upregulating p62/Keap1/Nrf2 pathway (), ASIV enhances Nrf2 signaling to inhibit ROS-induced ferroptosis (). In addition, ASIV can modulate MAPK and NF-κB signaling pathways to inhibit inflammation and apoptosis (; ; ; ). ASIV inhibits NLRP3/caspase1 pathway (; ). ASIV downregulates FAS/FASL pathway to inhibit apoptosis (). ASIV also reduces TNF-α and IL-6 expression to inhibit inflammation (). Cal can suppress TGFBR1 signaling pathway (). Cal also modulates PI3K/AKT and IL33/ST2 pathways to suppress inflammation (; ). Cal activates FXR to reduce triglyceride (). Cal reduces ROS and balances MMP-1/TIMP-1 system to inhibit collagen synthesis (). AI inhibits Jagged1/Notch1//TGF-β1/Smads/EMT and TGF-β1/NADPH oxidase/ROS pathways (; ), AI can reduce MCP-1 expression to inhibit inflammation (). FORM can regulate sirt1/Nrf2/ARE/ROS signaling pathway (). AM modulates Smad7/β-catenin/EMT pathway (). AS regulates numb/Notch/TGF-β1 pathway (). APS inhibits TGF-β1/ILK pathway to reduce inflammation (). ATS modulates PGC-1α and Bax/Bcl2/caspase3 pathway to inhibit apoptosis ().
Paper: Astragalus and its formulas as a therapeutic option for fibrotic diseases: Pharmacology and mechanisms. Yi Zhu, et al. Front Pharmacol. 2022;13:1040350. PMC9669388, F2
Pathway figure: Astragalus and its formulas as a therapeutic option for fibrotic diseases: Pharmacology and mechanisms
